# PLA2G2F (Group IIF secretory phospholipase A2, Q9BZM2, 1), Homo sapiens

Lipid metabolism enzyme curated in SwissLipids (SLP:000000654). Curated reactions: 3.

- 1-hexadecanoyl-2-(9Z-octadecenoyl)-sn-glycero-3-phospho-(1'-sn-glycerol) + H2O => H+ + (9Z)-octadecenoate + 1-hexadecanoyl-sn-glycero-3-phospho-(1'-sn-glycerol) [RHEA:40920]
- 1-hexadecanoyl-2-(9Z-octadecenoyl)-sn-glycero-3-phosphocholine + H2O => (9Z)-octadecenoate + H+ + 1-hexadecanoyl-sn-glycero-3-phosphocholine [RHEA:38780]
- 1-hexadecanoyl-2-(9Z-octadecenoyl)-sn-glycero-3-phospho-L-serine + H2O => H+ + (9Z)-octadecenoate + 1-hexadecanoyl-sn-glycero-3-phospho-L-serine [RHEA:41753]